Zur regulon
Propionibacterium acnes KPA171202, RegPrecise 3

Biological process: Zinc homeostasis
Effector: Zinc ion, (Zn2+)
Regulator family: FUR
Regulator locus tag: PPA0948
Regulog: Zur - Actinobacteria
Regulator type: Transcription factor
Regulation mode: repressor
Size: 13 genes in 4 operons
Method: comparative genomics reconstruction; positions are relative to the first gene's start codon

Regulated operons:
Operon sapD-troA-DIP0439-DIP0440-DIP0441
  Site: AATCGATAACCGTTCTCATTA at -49 (score 5.3)
  sapD (PPA1500): Conserved hypothetical protein CHP03773, ABC transporter-like
  troA (PPA1501): Zinc ABC transporter, periplasmic-binding protein ZnuA
  DIP0439 (PPA1502): Surface-anchored repeat, actinobacteria
  DIP0440 (PPA1503): Zinc ABC transporter, ATP-binding protein ZnuC
  DIP0441 (PPA1504): Zinc ABC transporter, inner membrane permease protein ZnuB
Operon rpmB2-rpmG2-rpsN2-rpmF2
  Site: ATATGATAATGATTCTCATAT at -44 (score 5)
  rpmB2 (PPA2158): LSU ribosomal protein L28p
  rpmG2 (PPA2160): LSU ribosomal protein L33p
  rpsN2 (PPA2161): SSU ribosomal protein S14p (S29e)
  rpmF2 (PPA2162): LSU ribosomal protein L32p
Operon znuA-znuC-znuB
  Site: ATACGACAATGGTTATCACTT at -46 (score 4.7)
  znuA (PPA0617): Zinc ABC transporter, periplasmic-binding protein ZnuA
  znuC (PPA0616): Zinc ABC transporter, ATP-binding protein ZnuC
  znuB (PPA0615): Zinc ABC transporter, inner membrane permease protein ZnuB
Operon rpmE2
  Site: ATATGAGAATCATTATCATAT at -73 (score 5)
  rpmE2 (PPA2157): LSU ribosomal protein L31p
